OR4Q2 (Homo sapiens): relations recorded in Comparative Toxicogenomics Database

OR4Q2 is affected by 2-palmitoylglycerol [PMID 37199045].